PLA2G10: pathway-derived functional interactions
Reactome functional interaction network. Organism: Homo sapiens.

PLA2G10 is acted on by [expression control] EP300, MEF2A, PAX5.
PLA2G10 is inhibited by (-) [inhibition] PLA2R1.